MNXR142809: Dolichyl-phosphate-glucose-glycolipid alpha-glucosyltransferase (liver)

Reaction: Dolichol phosphate, human liver homolog (MNXM145597) + (alpha-D-Glucosyl)3-(alpha-D-mannosyl)8-beta-D-mannosyl-diacetylchitobiosyldiphosphodolichol, human liver homolog (MNXM147644) = Dolichyl beta-D-glucosyl phosphate, human liver homolog (MNXM146386) + (alpha-D-Glucosyl)2-(alpha-D-mannosyl)8-beta-D-mannosyl-diacetylchitobiosyldiphosphodolichol, human liver homolog (MNXM147643)
Not balanced or not checked.
Compounds:
- Dolichol phosphate, human liver homolog (MNXM145597; biggM:dolp__L)
- (alpha-D-Glucosyl)3-(alpha-D-mannosyl)8-beta-D-mannosyl-diacetylchitobiosyldiphosphodolichol, human liver homolog (MNXM147644; biggM:g3m8mpdol__L)
- Dolichyl beta-D-glucosyl phosphate, human liver homolog (MNXM146386; biggM:dolglcp__L)
- (alpha-D-Glucosyl)2-(alpha-D-mannosyl)8-beta-D-mannosyl-diacetylchitobiosyldiphosphodolichol, human liver homolog (MNXM147643; biggM:g2m8mpdol__L)

The same reaction in each source database:
- BiGG DOLPGT3_Ler (Dolichyl-phosphate-glucose-glycolipid alpha-glucosyltransferase (liver)): H+ + 0.1 Dolichol phosphate, human liver homolog + 0.1 (alpha-D-Glucosyl)3-(alpha-D-mannosyl)8-beta-D-mannosyl-diacetylchitobiosyldiphosphodolichol, human liver homolog = 0.1 Dolichyl beta-D-glucosyl phosphate, human liver homolog + 0.1 (alpha-D-Glucosyl)2-(alpha-D-mannosyl)8-beta-D-mannosyl-diacetylchitobiosyldiphosphodolichol, human liver homolog
